Relations of Homo sapiens MIR3174 in Comparative Toxicogenomics Database, through Pathway Commons

MIR3174 is affected by Lactic Acid [PMID 30851411]; chromium(6+) [PMID 35101437]; decabromodiphenyl ether [PMID 34166751].